Hematopoietic progenitor cell differentiation enabled by dhx38 Drer
Organism: Danio rerio
Type: Gene Ontology causal activity model

Activities:
1. activity of dhx38 [mutant phenotype: PMID 35929537]
   is causally upstream of or within hematopoietic progenitor cell differentiation [mutant phenotype: PMID 35929537]

Gene products: dhx38